A lipid-related gene of Arabidopsis thaliana (LIPID MAPS Proteome Database).

EC Number: 1.14.14.1
Catalytic Activity: RH + reduced flavoprotein + O(2) = ROH + oxidized flavoprotein + H(2)O.
Cofactor: Name=heme; Xref=ChEBI:CHEBI:30413; Evidence={ECO:0000250};
Function: Catalyzes the omega-hydroxylation of various fatty acids (FA). Acts on saturated and unsaturated fatty acids with chain lengths from C12 to C18 but not on hexadecane. {ECO:0000269 PubMed:15709153, ECO:0000269 PubMed:17427946}.
Induction: By abscisic acid (ABA), the ethylene precursor ACC, mannitol or cold treatment. Down-regulated by auxin and salicylic acid (SA). {ECO:0000269 PubMed:15709153}.
Similarity: Belongs to the cytochrome P450 family. {ECO:0000305}.
Subcellular Location: Membrane {ECO:0000305}; Single-pass membrane protein {ECO:0000305}.
Tissue Specificity: Expressed in roots. {ECO:0000269 PubMed:15709153}.
KEGG pathways: Cutin, suberine and wax biosynthesis
BioCyc pathways: suberin biosynthesis; suberin monomers biosynthesis
GO function: alkane 1-monooxygenase activity (IDA); aromatase activity (IEA); heme binding (IEA); iron ion binding (IEA)
GO process: fatty acid metabolic process (IDA); suberin biosynthetic process (IMP)
GO component: integral component of membrane (IEA); vacuole (IDA)
Domains: Cytochrome P450; Cytochrome P450, E-class, group I; Cytochrome P450, conserved site

The entry described above is CYP86A1, cytochrome P450 86A1 (Arabidopsis thaliana).